An enzyme

[Reaction]
N-formimidoyl-L-glutamate + H2O = L-glutamate + formamide

[Reactions in KEGG]
N-Formimino-L-glutamate + H2O <=> L-Glutamate + Formamide (R02285)

[Substrates]
N-formimidoyl-L-glutamate; H2O

[Products]
L-glutamate; formamide

[Pathways]
Histidine metabolism (map00340)
Metabolic pathways (map01100)

Name of this enzyme: formimidoylglutamase
EC 3.5.3.8
Class: Hydrolases > Acting on carbon-nitrogen bonds, other than peptide bonds > In linear amidines
Systematic name: N-formimidoyl-L-glutamate formimidoylhydrolase
Also called: formiminoglutamase; N-formiminoglutamate hydrolase; N-formimino-L-glutamate formiminohydrolase

[Orthologs]
formiminoglutamase (hutG, K01479)

[History]
EC 3.5.3.8 created 1972, modified 2000, modified 2001

[References]
Kaminskas E et al. Urocanase and N-formimino-L-glutamate formiminohydrolase of Bacillus subtilis, two enzymes of the histidine degradation pathway. J Biol Chem 245:3536-44 (1970) PMID:4990470
Lund P and Magasanik B. N-formimino-L-glutamate formiminohydrolase of Aerobacter aerogenes. J Biol Chem 240:4316-9 (1965) PMID:5845833
